Reaction: FAD + 3alpha,7alpha,12alpha-Trihydroxy-5beta-cholestanoyl-CoA <-> FADH2 + 3alpha,7alpha,12alpha-Trihydroxy-5beta-cholest-24-enoyl-CoA (SABIO-RK)